probable protein methyltransferase (wspC, PA3706)

Organism: Pseudomonas aeruginosa PAO1
Location: Cytoplasmic
Specific function: protein binding, S-adenosylmethionine-dependent methyltransferase activity

Gene Ontology
Function: protein binding; S-adenosylmethionine-dependent methyltransferase activity